MIE-B: Photoactivation / photoproduct formation leading to ROS generation leads to Increase, Oxidative Stress
Key event relationship 3689, AOP-Wiki
Upstream event: MIE-B: Photoactivation / photoproduct formation leading to ROS generation
Downstream event: Increase, Oxidative Stress

Part of:
- organic UV filter and its Photoproducts reproductive toxicity pathways (AOP 616)